Biosynthesis of locillomycin, locillomycin B, locillomycin C in Bacillus subtilis

Organism: Bacillus subtilis (NCBI taxon 1423)
Biosynthetic class: NRPS, Type I; PKS
Locus: KF866134.1
Annotation: completeness unknown, quality questionable.

Compounds
- locillomycin: C52H79N11O18, 1145.5605 Da; SMILES O=C(N[C@@H]1C(N[C@@H](C(N[C@H](C(NCC(N[C@H](C(N[C@H](C(NCC(N[C@H](C(N[C@H](C(OC1C)=O)C(C)C)=O)Cc2ccc(O)cc2)=O)=O)CC(O)=O)=O)CC(N)=O)=O)=O)CC(O)=O)=O)CCC(N)=O)=O)CCCCCCCCCCCC; bioactivity: antifungal
- locillomycin B: C53H81N11O18, 1159.5761 Da; SMILES O=C(N[C@@H]1C(N[C@@H](C(N[C@H](C(NCC(N[C@H](C(N[C@H](C(NCC(N[C@H](C(N[C@H](C(OC1C)=O)C(C)C)=O)Cc2ccc(O)cc2)=O)=O)CC(O)=O)=O)CC(N)=O)=O)=O)CC(O)=O)=O)CCC(N)=O)=O)CCCCCCCCCCCCC
- locillomycin C: C54H83N11O18, 1173.5918 Da; SMILES O=C(N[C@@H]1C(N[C@@H](C(N[C@H](C(NCC(N[C@H](C(N[C@H](C(NCC(N[C@H](C(N[C@H](C(OC1C)=O)C(C)C)=O)Cc2ccc(O)cc2)=O)=O)CC(O)=O)=O)CC(N)=O)=O)=O)CC(O)=O)=O)CCC(N)=O)=O)CCCCCCCCCCCCCC

Assembly line
Modules named Unk have no recorded position, so they may be out of order or listed twice.
Module Unk01 on locA (NRPS type1): adenylation selecting threonine [Structure-based inference; Sequence-based prediction]
Module Unk02 on locB (NRPS type1): adenylation selecting glutamine, aspartic acid [Structure-based inference; Sequence-based prediction]
Module Unk03 on locB (NRPS type1): adenylation selecting aspartic acid [Structure-based inference; Sequence-based prediction]
Module Unk04 on locB (NRPS type1): adenylation selecting glycine [Structure-based inference; Sequence-based prediction]
Module Unk05 on locC (NRPS type1): adenylation selecting tyrosine [Structure-based inference; Sequence-based prediction]
Module Unk06 on locC (NRPS type1): adenylation selecting valine [Structure-based inference; Sequence-based prediction]

Genes, in cluster order
- ybbR (AHI59103.1): YbbR-like domain-containing protein
- glmM (AHI59104.1): phosphoglucosamine mutase
- glmS (AHI59105.1): L-glutamine-D-fructose-6-phosphate amidotransferase. predicted role: biosynthetic, additional; domains GATase_7
- potA (AHI59106.1): putative ATP binding protein of ABC transporter. predicted role: transport
- locD (AHI59107.1): locillomycin synthase D. predicted role: biosynthetic; domain order CAL_domain - PP-binding - PKS_KS(Trans-AT-KS) - Trans-AT_docking
- locA (AHI59108.1): locillomycin synthase A. predicted role: biosynthetic; domain order PP-binding - Condensation_LCL - PCP - Condensation_LCL - AMP-binding - PCP - Condensation_LCL
- locB (AHI59109.1): locillomycin synthase B. predicted role: biosynthetic; domain order AMP-binding - PCP - Epimerization - TIGR01720 - Condensation_DCL - AMP-binding - PCP - Condensation_LCL - AMP-binding - PCP - Condensation_LCL
- locC (AHI59110.1): locillomycin synthase C. predicted role: biosynthetic; domain order AMP-binding - PCP - Condensation_LCL - AMP-binding - PCP - Thioesterase
- graR (AHI59111.1): response regulator protein GraR. predicted role: regulatory
- AHI59112.1: two-component sensor histidine kinase
- potB (AHI59113.1): ATPase. predicted role: transport
- potC (AHI59114.1): permease. predicted role: transport
- potD (AHI59115.1): multidrug transporter. predicted role: transport
- kdgR1 (AHI59116.1): putative 2,5-diketo-D-gluconic acid reductase. predicted role: biosynthetic, additional

References: PMID 25362061